L-valine biosynthesis in Syntrophomonas wolfei subsp. wolfei (strain DSM 2245B / Goettingen)

Class: Amino-acid biosynthesis

Sub-pathway: L-valine from pyruvate
Step 2 of 4: Ketol-acid reductoisomerase (NAD(P)(+)), gene ilvC (Swol_2144), UniProt Q0AV19, EC 1.1.1.383
  (2R)-2,3-dihydroxy-3-methylbutanoate + NAD(+) = (2S)-2-acetolactate + NADH + H(+) [RHEA:30627] PMID:25172159
  (2R)-2,3-dihydroxy-3-methylbutanoate + NADP(+) = (2S)-2-acetolactate + NADPH + H(+) [RHEA:22068] PMID:25172159
  Cofactors: Mg(2+)
  Function: Involved in the biosynthesis of branched-chain amino acids (BCAA). Catalyzes an alkyl-migration followed by a ketol-acid reduction of (S)-2-acetolactate (S2AL) to yield (R)-2,3-dihydroxy-isovalerate. In the isomerase reaction, S2AL is rearranged via a Mg-dependent methyl migration to produce 3-hydroxy-3-methyl-2-ketobutyrate (HMKB). In the reductase reaction, this 2-ketoacid undergoes a metal-dependent reduction by NADPH or NADH to yield (R)-2,3-dihydroxy-isovalerate.
  Evidence for the pathway: by sequence model
